Pathway figure: Model for diapause regulation in the mosquito C
Paper: Insulin signaling and FOXO regulate the overwintering diapause of the mosquito Culex pipiens. Cheolho Sim, et al. Proc Natl Acad Sci U S A. 2008 May 6;105(18):6777-6781. PMC2373331, F5
Automatic matches of the figure's words to Homo sapiens gene names (unchecked): FOXO3, CD36, FOXO1, FOXO6, FOXO4

Caption: Model for diapause regulation in the mosquito C. pipiens. Insulin signaling pathway during the nondiapausing stage, resulting in ovarian development (A), and during diapause, resulting in arrested ovarian development, fat hypertrophy, and resistance to overwintering stress (B) is shown. Arrows indicate stimulation and T-bars indicate suppression. Black and gray indicate the ON and OFF activity states of the genes, respectively.
